L 657743
Homo sapiens, Comparative Toxicogenomics Database, MeSH C054290

Interactions in context:
- L 657743 inhibits the reaction [Clonidine results in increased expression of GH1 protein] (PMID 2568210)
